Pathway figure: A model for regulation pathways responsible for RN and AM symbioses
Paper: A dominant function of CCaMK in intracellular accommodation of bacterial and fungal endosymbionts. Teruyuki Hayashi, et al. Plant J. 2010 Jul;63(1):141-154. PMC2916219, F5
Possible Homo sapiens genes, matched automatically to the figure's text: MYC, NUP85, NIN

Caption: A model for regulation pathways responsible for RN and AM symbioses. (a) In response to Nod factors, the signal generated by NFR1/NFR5 splits into two pathways, one of these flows into the common symbiosis pathway (pink line). The input of another pathway (deep pink line) is prerequisite for successful infection of rhizobia. Epistasis between CYCLOPS and NSP2 on the pathway remains unclear. ITs were rarely, but initiated in cyclops (, ), while no micro-colonies were observed in nsp2 (). Therefore, CYCLOPS appears to be downstream of NSP2 on the pathway leading to IT formation. One possible explanation is that NSP2 may be positioned on another pathway that originates from NFR1/NFR5. For nodule organogenesis, only one signal is sufficient for activation of the downstream pathway, in which LHK1, NSP1/2 and NIN are involved. CYCLOPS is not involved in nodule organogenesis. (b) In the AM symbiosis, a plausible AM pathway that bifurcates after putative receptors (grey arrow) might be converged with common symbiosis pathway (blue arrows).
